Cct6b: innate immunity interactions
Curated in InnateDB. Organism: Mus musculus.

- Complex of 20 interactors (physical association). pull down, B cell, B-lymphoma cell line, PMID 21186367